# Ketamine Predicted Metabolism Pathway (SMP0174710, PW176388)

Organism: Homo sapiens
Category: Metabolic

## Summary
Metabolites of Ketamine are predicted with biotransformer.

## Proteins
Cytochrome P450 3A4 (CYP3A4, P08684)

## Compounds and other labels in the diagram
Ketamine; Liver

## References
PMID 35536252, PMID 11181494, PMID 3460094, PMID 3267210